A KEGG ortholog group

Reactions catalysed:
  L-Tyrosine + NADPH + Oxygen + H+ <=> 3,4-Dihydroxy-L-phenylalanine + NADP+ + H2O (R13031)
  3,4-Dihydroxy-L-phenylalanine + NADPH + Oxygen + H+ <=> 2-Carboxy-2,3-dihydro-5,6-dihydroxyindole + NADP+ + 2 H2O (R13032)

Pathways:
  Betalain biosynthesis (map00965)
  Biosynthesis of various alkaloids (map00996)
  Metabolic pathways (map01100)
  Biosynthesis of secondary metabolites (map01110)

Modules:
  Betacyanin biosynthesis, L-tyrosine => amaranthin (M00961)
  Mescaline biosynthesis, tyrosine => mescaline (M01072)

Functional classification:
  KEGG Orthology (KO) > Brite Hierarchies > Protein families: metabolism > Cytochrome P450
  Cytochrome P450 > Cytochrome P450, plant type > CYP76 family

This ortholog is tyrosine hydroxylase / L-DOPA oxygenase.
KEGG ortholog K26037
Symbol: CYP76AD1
EC: 1.14.-.-

References:
  Hatlestad GJ et al. The beet R locus encodes a new cytochrome P450 required for red betalain production. Nat Genet 44:816-20 (2012) doi:10.1038/ng.2297
  Tomizawa E et al. Additional betalain accumulation by genetic engineering leads to a novel flower color in lisianthus (Eustoma grandiflorum). Plant Biotechnol (Tokyo) 38:323-330 (2021) doi:10.5511/plantbiotechnology.21.0516a
